Organism: Streptococcus pyogenes MGAS10394
Source: CollecTF

Repressed targets (3):
Operon M6_Spy0310 to M6_Spy0311
  - M6_Spy0310: site ATTAAA at NC_006086.1:322930-322935, DNAse footprinting, EMSA, GUS reporter gene assay, Site directed mutagenesis, Visual sequence inspection, PMID 15882414; site ATTACA at NC_006086.1:322942-322947, DNAse footprinting, EMSA, GUS reporter gene assay, Site directed mutagenesis, Visual sequence inspection, PMID 15882414; site ATTAGA at NC_006086.1:323054-323059, DNAse footprinting, EMSA, GUS reporter gene assay, Site directed mutagenesis, Visual sequence inspection, PMID 15882414; site ATTAGA at NC_006086.1:323096-323101, DNAse footprinting, EMSA, GUS reporter gene assay, Site directed mutagenesis, Visual sequence inspection, PMID 15882414; site ATTAAG at NC_006086.1:323163-323168, DNAse footprinting, EMSA, GUS reporter gene assay, Site directed mutagenesis, Visual sequence inspection, PMID 15882414
  - M6_Spy0311
- M6_Spy0578: site AAGTTATAAAGCTTTAAAAATTAGCTCTCATTTTTGTCGTTATTGTTTGAAAAATATAGTTTTTTAGAGAAAATTATTATTTTTTTTGTCATTTTTGATAATATTAAAAAGAAAGGGTTTACATATTAATCATTTTTTACTATAATAAAAGTG at NC_006086.1:575287-575439, DNAse footprinting, EMSA, In-vitro transcription, PMID 16174772; site TAACTTTATTTTTAAAATAAGGTTAAAAATAAACGACTCGTGTTCTTATCAGTTACTTATTAGATAAGGAGGTAAACCTTATG at NC_006086.1:575503-575585, DNAse footprinting, EMSA, In-vitro transcription, PMID 16174772

Regulon: CovR regulon
Regulator gene: Q1J8D4
